EDA photochemistry using continuous flow
EDA photochemistry using continuous flow. Samuel L. Nickels, et al. J Flow Chem. 2025 Sep 18;15(4). PMC12660455, S13

Comparison of both the PDI-assisted and EDA pathway reaction yields for the iodoperfluoroalkylation of alkenes 18a and 18b in both flow and batch [145, 154]

Text mining of the figure suggests these Homo sapiens genes: DUOXA1, P4HB, PADI1, PDIA2, AR, SLAMF7, SMIM10L2A, CDC5L
